Pathway: protein lipoylation via endogenous pathway
Organism: Bacteroides fragilis (strain ATCC 25285 / DSM 2151 / CCUG 4856 / JCM 11019 / LMG 10263 / NCTC 9343 / Onslow / VPI 2553 / EN-2)

Class: Protein modification

Sub-pathway: protein N(6)-(lipoyl)lysine from octanoyl-[acyl-carrier-protein]
Step 1 of 2: Octanoyltransferase, gene lipB (BF2088), UniProt Q5LDM3, EC 2.3.1.181
  octanoyl-[ACP] + L-lysyl-[protein] = N(6)-octanoyl-L-lysyl-[protein] + holo-[ACP] + H(+) [RHEA:17665]
  Location: Cytoplasm
  Evidence for the pathway: by sequence model
Step 2 of 2: Lipoyl synthase, gene lipA (BF0898), UniProt Q5LGU6, EC 2.8.1.8
  [[Fe-S] cluster scaffold protein carrying a second [4Fe-4S](2+) cluster] + N(6)-octanoyl-L-lysyl-[protein] + 2 oxidized [2Fe-2S]-[ferredoxin] + 2 S-adenosyl-L-methionine + 4 H(+) = [[Fe-S] cluster scaffold protein] + N(6)-[(R)-dihydrolipoyl]-L-lysyl-[protein] + 4 Fe(3+) + 2 hydrogen sulfide + 2 5'-deoxyadenosine + 2 L-methionine + 2 reduced [2Fe-2S]-[ferredoxin] [RHEA:16585]
  Cofactors: [4Fe-4S] cluster
  Location: Cytoplasm
  Evidence for the pathway: by sequence model
